# 30S ribosomal protein S11 (rpsK, b3297, UniProt P0A7R9)

Organism: Escherichia coli K-12 MG1655
General function: translation
Specific function: Located on the platform of the 30S subunit, it bridges several disparate RNA helices of the 16S rRNA. Forms part of the Shine-Dalgarno cleft in the 70S ribosome (By similarity).

## Gene Ontology
Function: cytosolic small ribosomal subunit; small ribosomal subunit rRNA binding; structural constituent of ribosome; translation